Relations of Homo sapiens INO80B in Comparative Toxicogenomics Database, through Pathway Commons

INO80B is affected by 17beta-estradiol [PMID 36828454]; CD437 [PMID 12958071]; FR900359 [PMID 37730182]; amphotericin B [PMID 28534445]; benzo[a]pyrene [PMID 21632981, 27901495]; bortezomib [PMID 20977926]; caffeine [PMID 35688186]; cobalt dichloride [PMID 19376846]; cyclosporin A [PMID 20106945]; quercetin [PMID 21632981]; silicon dioxide [PMID 25351596]; valproic acid [PMID 25979313].